Reaction: Beta 1 4 glycosidic 1 beta D mannuronic 4L guluronic acid [side 1] = Beta 1 4 glycosidic 1 beta D mannuronic 4L guluronic acid [side 2]
Mass and charge balanced. Transport between compartments.
Compounds:
- Beta 1 4 glycosidic 1 beta D mannuronic 4L guluronic acid (MNXM1094035; biggM:prealg_MG_14)

The same reaction in each source database:
- BiGG: Beta 1 4 glycosidic  1  beta D mannuronic  4L guluronic acid [extracellular] = Beta 1 4 glycosidic  1  beta D mannuronic  4L guluronic acid [periplasm]
- BiGG: Beta 1 4 glycosidic  1  beta D mannuronic  4L guluronic acid [model boundary] = Beta 1 4 glycosidic  1  beta D mannuronic  4L guluronic acid [extracellular]

Names: Alginate secretion AlgE dependent; Beta 1 4 glycosidic 1 beta D mannuronic 4 L guluronic acid exchange

Source identifiers: BiGG ALGSex4, BiGG EX_prealg_MG_14_e
MetaNetX MNXR154580
